KEGG pathway: Glycerolipid metabolism

54 reactions in ModelSEED biochemistry, ordered through shared intermediates.

1. rxn00763 | Glycerol:NAD+ oxidoreductase | NADH + H+ + D-Glyceraldehyde => NAD + Glycerol | EC 1.1.1.-, 1.1.1.1, 1.1.1.21, 1.1.1.72; dG'0 -10.6 +/- 0.6 kcal/mol (eQuilibrator)
2. rxn00615 | ATP:glycerol 3-phosphotransferase | ATP + Glycerol <=> ADP + H+ + Glycerol-3-phosphate | EC 2.7.1.30; dG'0 -3.1 +/- 0.5 kcal/mol (eQuilibrator)
3. rxn00610 | sn-glycerol-3-phosphate phosphohydrolase | H2O + Glycerol-3-phosphate => Phosphate + Glycerol | EC 3.1.3.21; dG'0 -3.2 +/- 0.5 kcal/mol (eQuilibrator)
4. rxn00762 | glycerol:NAD+ 2-oxidoreductase | NAD + Glycerol <=> NADH + H+ + Glycerone | EC 1.1.1.6; dG'0 4.1 +/- 2.3 kcal/mol (openTECR)
5. rxn00744 | ATP:glycerone phosphotransferase | ATP + Glycerone <=> ADP + H+ + Glycerone-phosphate | EC 2.7.1.29; dG'0 -3.1 +/- 1.5 kcal/mol (dGPredictor)
6. rxn00765 | Glycerol:NADP+ oxidoreductase | NADPH + H+ + D-Glyceraldehyde => NADP + Glycerol | EC 1.1.1.2, 1.1.1.21, 1.1.1.372, 1.1.1.72; dG'0 -8.2 +/- 0.0 kcal/mol (openTECR)
7. rxn00764 | glycerol:NADP+ 2-oxidoreductase (glycerone-forming) | NADP + Glycerol <=> NADPH + H+ + Glycerone | EC 1.1.1.156; dG'0 6.9 +/- 0.5 kcal/mol (eQuilibrator)
8. rxn01286 | D-Glyceraldehyde:NAD+ oxidoreductase | H2O + NAD + D-Glyceraldehyde => NADH + 2 H+ + Glycerate | EC 1.2.1.3; dG'0 -11.7 +/- 1.5 kcal/mol (dGPredictor)
9. rxn01102 | ATP:(R)-glycerate 3-phosphotransferase | ATP + Glycerate <=> ADP + H+ + 3-Phosphoglycerate | EC 2.7.1.31; dG'0 -2.8 +/- 0.2 kcal/mol (eQuilibrator)
10. rxn02235 | propane-1,3-diol:NAD+ 1-oxidoreductase | NAD + 1,3-Propanediol <=> NADH + H+ + 3-Hydroxypropanal | EC 1.1.1.202; dG'0 6.9 +/- 0.3 kcal/mol (eQuilibrator)
11. rxn04027 | UDP-6-sulfo-6-deoxyglucose sulfohydrolase | H2O + UDP-6-sulfoquinovose => UDP-glucose + Sulfite | EC 3.13.1.1
12. rxn00768 | glycerol hydro-lyase (3-hydroxypropanal-forming) | Glycerol => H2O + 3-Hydroxypropanal | EC 4.2.1.30; dG'0 -7.0 +/- 0.6 kcal/mol (eQuilibrator)
13. rxn00983 | 1-acylglycerol acylhydrolase | H2O + Glyceride <=> Carboxylic acid + Glycerol | EC 3.1.1.23, 3.1.1.79
14. rxn05987 | Glycerol acylhydrolase | Carboxylic acid + Glycerol <=> Triglyceride | EC 3.1.1.34
15. rxn06145 | acyl-CoA:1,2-diacyl-sn-glycerol O-acyltransferase | CoA + Triglyceride <=> 1,2-Diacyl-sn-glycerol + Acyl-CoA | EC 2.3.1.20
16. rxn05901 | acyl-CoA:sn-glycerol-3-phosphate 1-O-acyltransferase | H+ + Glycerol-3-phosphate + Acyl-CoA <=> CoA + 1-Acyl-sn-glycerol 3-phosphate | EC 2.3.1.15
17. rxn01992 | ATP:acylglycerol 3-phosphotransferase | ATP + H+ + Glyceride <=> ADP + 1-Acyl-sn-glycerol 3-phosphate | EC 2.7.1.94
18. rxn06138 | 1,2-diacyl-sn-glycerol 3-phosphate phosphohydrolase | H2O + 1,2-diacyl-sn-glycerol 3-phosphate <=> Phosphate + 1,2-Diacyl-sn-glycerol | EC 3.1.3.4, 3.1.3.81
19. rxn06139 | ATP:1,2-diacylglycerol 3-phosphotransferase | ATP + 1,2-Diacyl-sn-glycerol <=> ADP + H+ + 1,2-diacyl-sn-glycerol 3-phosphate | EC 2.7.1.107
20. rxn06140 | acyl-CoA:1-acyl-sn-glycerol-3-phosphate 2-O-acyltransferase | CoA + 2 H+ + 1,2-diacyl-sn-glycerol 3-phosphate <=> 1-Acyl-sn-glycerol 3-phosphate + Acyl-CoA | EC 2.3.1.51
21. rxn06474 | Acyl-CoA:2-acylglycerol O-acyltransferase | Glyceride + Acyl-CoA <=> CoA + 1,2-Diacyl-sn-glycerol | EC 2.3.1.22
22. rxn06217 | 1,2-diacyl-sn-glycerol acylhydrolase | H2O + 1,2-Diacyl-sn-glycerol <=> Carboxylic acid + Glyceride | EC 3.1.1.3, 3.1.1.79
23. rxn06475 | 2,3-Dehydroacyl-CoA:2-acylglycerol O-acyltransferase | Glyceride + Dehydroacyl-CoA <=> CoA + 1,2-Diacyl-sn-glycerol | EC 2.3.1.22
24. rxn06219 | UDPglucose:1,2-diacylglycerol 3-D-glucosyltransferase | UDP-glucose + 1,2-Diacyl-sn-glycerol <=> UDP + H+ + Glcbeta1->3acyl2Gro | EC 2.4.1.157, 2.4.1.336
25. rxn06671 | R04377 | UDP-glucose + Glcbeta1->3acyl2Gro <=> UDP + H+ + Diglucosyl-diacylglycerol | EC 2.4.1.-, 2.4.1.315
26. rxn06850 | Phosphatidylglycerol:membrane-derived-oligosaccharide-D-glucose glycerophosphotransferase | Phosphatidylglycerol + Diglucosyl-diacylglycerol <=> 1,2-Diacyl-sn-glycerol + Glycerophosphoglycoglycerolipid | EC 2.7.8.20
27. rxn06220 | UDPgalactose:1,2-diacylglycerol 3-beta-D-galactosyltransferase | UDP-galactose + 1,2-Diacyl-sn-glycerol <=> UDP + H+ + MGDG | EC 2.4.1.46
28. rxn06388 | CMP-N-acetylneuraminate:1,2-diacyl-3-beta-D-galactosyl-sn-glycerol N-acetylneuraminyltransferase | CMP-N-acetylneuraminate + MGDG <=> CMP + H+ + 1,2-Diacyl-3-[3-(alpha-D-N-acetylneuraminyl)-beta-D-galactosyl]-sn- glycerol | EC 2.4.99.5
29. rxn06700 | R04469 | UDP-galactose + MGDG <=> UDP + H+ + DGDG | EC 2.4.1.241
30. rxn11609 | Digalactosyl-diacylglycerol galactohydrolase | H2O + DGDG <=> Galactose + MGDG | EC 3.2.1.22
31. rxn06702 | 3-beta-D-Galactosyl-1,2-diacylglycerol:mono-beta-D-galactosyldiacyl glycerol beta-D-galactosyltransferase | 2 MGDG <=> 1,2-Diacyl-sn-glycerol + DGDG | EC 2.4.1.184
32. rxn06901 | Phospholipid:1,2-diacyl-sn-glycerol O-acyltransferase | 1,2-Diacyl-sn-glycerol + Phospholipid <=> Triglyceride + Lysophospholipid | EC 2.3.1.158
33. rxn15315 | Triacylglycerol acylhydrolase | H2O + Triglyceride <=> Fatty acid + 1,2-Diacyl-sn-glycerol | EC 3.1.1.3
34. rxn15470 | 1,2-Diacyl-3-beta-D-galactosyl-sn-glycerol acylhydrolase | Galactosylglycerol + 2 Fatty acid <=> 2 H2O + MGDG | EC 3.1.1.26
35. rxn06704 | 3-beta-D-Galactosyl-1,2-diacylglycerol:mono-beta-D-galactosylglycerol acyltransferase | 2 MGDG <=> Galbeta1->3acyl1Gro + acyl1->6Galbeta1->3acyl2Gro | EC 2.3.1.134
36. rxn06703 | Acyl-[acyl-carrier protein]:D-galactosylacylglycerol O-acyltransferase | Galbeta1->3acyl1Gro + Acyl-[acyl-carrier protein] <=> ACP + MGDG | EC 2.3.1.141
37. rxn39462 | UDP-alpha-D-galactose:1,2-diacyl-3-beta-D-galactosyl-sn-glycerol 6-alpha-D-galactosyltransferase | UDP-galactose + MGDG <=> UDP + H+ + 2,3-Di-O-acyl-1-O-(6-O-alpha-D-galactosyl-beta-D-galactosyl)-D- glycerol
38. rxn15468 | Digalactosyl-diacylglycerol galactohydrolase | H2O + 2,3-Di-O-acyl-1-O-(6-O-alpha-D-galactosyl-beta-D-galactosyl)-D- glycerol <=> beta D-Galactose + MGDG | EC 3.2.1.22
39. rxn39464 | 3-beta-D-Galactosyl-1,2-diacylglycerol:mono-beta-D-galactosyldiacyl glycerol beta-D-galactosyltransferase | 2 MGDG <=> 2,3-Di-O-acyl-1-O-(6-O-alpha-D-galactosyl-beta-D-galactosyl)-D- glycerol + 1,2-Diacyl-sn-glycerol
40. rxn15469 | Digalactosyl-diacylglycerol galactohydrolase | H2O + 2,3-Di-O-acyl-1-O-(6-O-alpha-D-galactosyl-beta-D-galactosyl)-D- glycerol <=> alpha-D-Galactose + MGDG | EC 3.2.1.22
41. rxn07172 | UDP-sulfoquinovose:diacylglycerol alpha-D-sulfoquinovosyltransferase | UDP-6-sulfoquinovose + 1,2-Diacyl-sn-glycerol <=> UDP + H+ + SQDG | EC 2.4.1.-
42. rxn39292 | Glycerol acylhydrolase | Glycerol + Fatty acid <=> Triglyceride
43. rxn39332 | acyl-CoA:1,2-diacyl-sn-glycerol O-acyltransferase | CoA + Triglyceride <=> Acyl-CoA + 1,2-Diacyl-sn-glycerol
44. rxn39331 | ATP:1,2-diacylglycerol 3-phosphotransferase | ATP + 1,2-Diacyl-sn-glycerol <=> ADP + H+ + 1,2-diacyl-sn-glycerol 3-phosphate
45. rxn39330 | 1,2-diacyl-sn-glycerol 3-phosphate phosphohydrolase | H2O + 1,2-diacyl-sn-glycerol 3-phosphate <=> Phosphate + 1,2-Diacyl-sn-glycerol
46. rxn39352 | 1,2-diacyl-sn-glycerol acylhydrolase | H2O + 1,2-Diacyl-sn-glycerol <=> Glyceride + Fatty acid
47. rxn39293 | 1-acylglycerol acylhydrolase | H2O + Glyceride <=> Glycerol + Fatty acid
48. rxn39354 | UDPglucose:1,2-diacylglycerol 3-D-glucosyltransferase | UDP-glucose + 1,2-Diacyl-sn-glycerol <=> UDP + H+ + Glcbeta1->3acyl2Gro
49. rxn39355 | UDP-alpha-D-galactose:1,2-diacyl-sn-glycerol 3-beta-D-galactosyltransferase | UDP-galactose + 1,2-Diacyl-sn-glycerol <=> UDP + H+ + MGDG
50. rxn39418 | Acyl-CoA:2-acylglycerol O-acyltransferase | Glyceride + Acyl-CoA <=> CoA + 1,2-Diacyl-sn-glycerol
51. rxn39497 | Phospholipid:1,2-diacyl-sn-glycerol O-acyltransferase | Phospholipid + 1,2-Diacyl-sn-glycerol <=> Triglyceride + Lysophospholipid
52. rxn39419 | 2,3-Dehydroacyl-CoA:2-acylglycerol O-acyltransferase | Glyceride + Dehydroacyl-CoA <=> CoA + 1,2-Diacyl-sn-glycerol
53. rxn39776 | UDP-sulfoquinovose:diacylglycerol alpha-D-sulfoquinovosyltransferase | UDP-6-sulfoquinovose + 1,2-Diacyl-sn-glycerol <=> UDP + H+ + SQDG
54. rxn39463 | Digalactosyl-diacylglycerol galactohydrolase | H2O + 2,3-Di-O-acyl-1-O-(6-O-alpha-D-galactosyl-beta-D-galactosyl)-D- glycerol <=> Galactose + MGDG